Riboflavin biosynthesis in Escherichia coli O45:K1 (strain S88 / ExPEC)

Class: Cofactor biosynthesis

Sub-pathway: 2-hydroxy-3-oxobutyl phosphate from D-ribulose 5-phosphate
Step 1 of 1: 3,4-dihydroxy-2-butanone 4-phosphate synthase, gene ribB (ECS88_3444), UniProt B7MAC3, EC 4.1.99.12
  D-ribulose 5-phosphate = (2S)-2-hydroxy-3-oxobutyl phosphate + formate + H(+) [RHEA:18457]
  Cofactors: Mg(2+), Mn(2+)
  Evidence for the pathway: by sequence model

Sub-pathway: 5-amino-6-(D-ribitylamino)uracil from GTP
Step 1 of 4: GTP cyclohydrolase-2, gene ribA (ECS88_1417), UniProt B7MLV3, EC 3.5.4.25
  GTP + 4 H2O = 2,5-diamino-6-hydroxy-4-(5-phosphoribosylamino)-pyrimidine + formate + 2 phosphate + 3 H(+) [RHEA:23704]
  Cofactors: Zn(2+)
  Evidence for the pathway: by sequence model

Sub-pathway: riboflavin from 2-hydroxy-3-oxobutyl phosphate and 5-amino-6-(D-ribitylamino)uracil
Step 1 of 2: 6,7-dimethyl-8-ribityllumazine synthase, gene ribH (ECS88_0410), UniProt B7MD73, EC 2.5.1.78
  (2S)-2-hydroxy-3-oxobutyl phosphate + 5-amino-6-(D-ribitylamino)uracil = 6,7-dimethyl-8-(1-D-ribityl)lumazine + phosphate + 2 H2O + H(+) [RHEA:26152]
  Function: Catalyzes the formation of 6,7-dimethyl-8-ribityllumazine by condensation of 5-amino-6-(D-ribitylamino)uracil with 3,4-dihydroxy-2-butanone 4-phosphate. This is the penultimate step in the biosynthesis of riboflavin.
  Evidence for the pathway: by sequence model
